S4-synectin-RhoGDI1 complex
Mus musculus, CORUM

Functions: regulation of GTPase activity; regulation of endothelial cell migration
Purification: coimmunoprecipitation; pull down
Reference: PMID 19581409

Subunits (3):
- Gipc1 (GIPC PDZ domain containing family, member 1): PDZ domain-containing protein GIPC1
- Rhog (ras homolog family member G): Rho-related GTP-binding protein RhoG 
- Sdc4 (syndecan 4): Syndecan
